Candidate Homo sapiens genes, from OCR of the figure and alias matching: SHH, PTCH1, SMO, SMAD2, SMAD3, CTNNB1, SMAD4, KEAP1, RHO, FYN, GLI1, GLI2, AMOT, NF2, MST1, SAV1, LATS1

Caption: Stem cell exhaustion and intercellular communication regulated by redox signaling. a Cellular senescence typically facilitates tissue repair following injury and shields the organism from oncogenic harm. This process occurs through four sequential steps: damage, senescence, elimination, and repair. Failure in each of these steps renders the organism susceptible to developing diseases. b The stemness of cells is regulated by multiple pathways. Among them, the redox modification of Keap1 regulates the stability of NRF2, thereby modulating the expression of its downstream effectors Notch1 and Shh. Notch1 and Shh serve as ligands of the Notch and Hedgehog pathways, respectively, and their activation is crucial for maintaining cellular stemness. In the Wnt pathway, FOXO is subjected to redox regulation, affecting the transcription of β-catenin. The TGF-β pathway is also implicated in cellular stemness. c The redox signaling pathways regulate extracellular signaling pathways. TGF-β and integrins respectively modulate the activation of p38 and ERK, thereby regulating the proliferation and survival of tumor cells. The Hippo signaling pathway is regulated by adherens junctions, tight junctions, and CRB, which prevent nuclear translocation by binding to phosphorylated YAP. GPCRs and integrins can regulate the actin cytoskeleton, and inhibit the process of the Hippo kinase core, thereby reducing YAP phosphorylation, promoting its nuclear translocation, and regulating organ size, cell survival, and proliferation
Paper: Redox regulation: mechanisms, biology and therapeutic targets in diseases. Bowen Li, et al. Signal Transduct Target Ther. 2025;10(NA). PMC11885647, F6
Pathway figure: Stem cell exhaustion and intercellular communication regulated by redox signaling
